MNXR167089: D-2-hydroxyacid dehydrogenase (NADP(+))

Reaction: NADP(+) + a (2R)-2-hydroxycarboxylate = a 2-oxocarboxylate + NADPH
Not balanced or not checked.
Compounds:
- NADP(+) (MNXM5; chebi:58349), C21H25N7O17P3, charge -3, SMILES NC(=O)C1=CC=C[N+]([C@@H]2O[C@H](COP(=O)([O-])OP(=O)([O-])OC[C@H]3O[C@@H](N4C=NC5=C4N=CN=C5N)[C@H](OP(=O)([O-])[O-])[C@@H]3O)[C@@H](O)[C@H]2O)=C1
- a (2R)-2-hydroxycarboxylate (MNXM729443; chebi:58314), C2H2O3*, charge -1, SMILES [*][C@@H](O)C(=O)[O-]
- a 2-oxocarboxylate (MNXM730322; chebi:35179), C2O3*, charge -1, SMILES [*]C(=O)C(=O)[O-]
- NADPH (MNXM738702; chebi:57783), C21H26N7O17P3, charge -4, SMILES NC(=O)C1=CN([C@@H]2O[C@H](COP(=O)([O-])OP(=O)([O-])OC[C@H]3O[C@@H](N4C=NC5=C4N=CN=C5N)[C@H](OP(=O)([O-])[O-])[C@@H]3O)[C@@H](O)[C@H]2O)C=CC1
EC numbers: 1.1.1.272 (D-2-hydroxyacid dehydrogenase (NADP(+)))

The same reaction in each source database:
- Rhea 35735: a (2R)-2-hydroxycarboxylate + NADP(+) = a 2-oxocarboxylate + NADPH + H(+)
